ModelSEED biochemistry: compounds

alpha-L-Fuc-(1->3)-alpha-D-GalNAc-(1->6)-alpha-D-Man-(1->3)-alpha-L-Fuc-(1->3)-alpha-D-GalNAc-PP-Und (cpd47439): formula C89H146N2O30P2, charge -2, mass 1786.075; SMILES CC(=O)N[C@H]1[C@@H](OC[C@H]2O[C@H](O[C@H]3[C@H](O)[C@H](O[C@H]4[C@@H](O)[C@@H](CO)O[C@H](OP(=O)([O-])OP(=O)([O-])OC/C=C(/C)CC/C=C(/C)CC/C=C(/C)CC/C=C(/C)CC/C=C(/C)CC/C=C(/C)CC/C=C(/C)CC/C=C(/C)CC/C=C(\C)CC/C=C(\C)CCC=C(C)C)[C@@H]4NC(C)=O)O[C@@H](C)[C@H]3O)[C@@H](O)[C@@H](O)[C@@H]2O)O[C@H](CO)[C@H](O)[C@@H]1O[C@@H]1O[C@@H](C)[C@@H](O)[C@@H](O)[C@@H]1O; InChIKey ODJSRLSBAULSKR-QLIIMANGSA-L; synonyms alpha-L-fucopyranose-(1->3)-N-acetyl-alpha-D-galactosaminyl-(1->6)-alpha-D-mannpyranose-(1->3)-N-acetyl-alpha-D-galactosaminyl-diphospho-ditrans,octacis-undecaprenol; MetaCyc CPD-23883; reaction: GDP-beta-L-fucose + alpha-D-GalNAc-(1->6)-alpha-D-Man-(1->3)-alpha-L-Fuc-(1->3)-alpha-D-GalNAc-PP-Und <=> GDP + H+ + alpha-L-Fuc-(1->3)-alpha-D-GalNAc-(1->6)-alpha-D-Man-(1->3)-alpha-L-Fuc-(1->3)-alpha-D-GalNAc-PP-Und (rxn57131)
alpha-D-Fuc3NFo-(1->3)-beta-D-Man-(1->3)-beta-D-Glc-(1->3)-alpha-D-GlcNAc-PP-undecaprenol (cpd47440): formula C82H134N2O26P2, charge -2, mass 1625.906; SMILES CC(=O)N[C@H]1[C@@H](OP(=O)([O-])OP(=O)([O-])OC/C=C(/C)CC/C=C(/C)CC/C=C(/C)CC/C=C(/C)CC/C=C(/C)CC/C=C(/C)CC/C=C(/C)CC/C=C(/C)CC/C=C(\C)CC/C=C(\C)CCC=C(C)C)O[C@H](CO)[C@@H](O)[C@@H]1O[C@@H]1O[C@H](CO)[C@@H](O)[C@H](O[C@@H]2O[C@H](CO)[C@@H](O)[C@H](O[C@H]3O[C@H](C)[C@H](O)[C@H](NC=O)[C@H]3O)[C@@H]2O)[C@H]1O; InChIKey MOWOFPPRZYOOEL-XTQRPPKHSA-L; synonyms alpha-3-deoxy-3-formamido-alpha-D-fucopyranosyl-(1->3)-beta-D-mannopyranosyl-(1->3)-beta-D-glucopyranosyl-(1->3)-N-acetyl-alpha-D-glucosaminyl-diphospho-ditrans,octacis-undecaprenol; MetaCyc CPD-23859; reaction: dTDP-3-deoxy-3-formamido-alpha-D-fucose + beta-D-Man-(1->3)-beta-D-Glc-(1->3)-alpha-D-GlcNAc-PP-Und <=> H+ + dTDP + alpha-D-Fuc3NFo-(1->3)-beta-D-Man-(1->3)-beta-D-Glc-(1->3)-alpha-D-GlcNAc-PP-undecaprenol (rxn58633)
trans,trans-muconate (cpd47446): formula C6H4O4, charge -2, mass 140.095; SMILES O=C([O-])/C=C/C=C/C(=O)[O-]; InChIKey TXXHDPDFNKHHGW-ZPUQHVIOSA-L; synonyms (2E,4E)-hexa-2,4-dienedioate; (E,E)-muconate; trans,trans-2,4-hexadienedioic acid; trans,trans-buta-1,3-diene-1,4-dicarboxylate; MetaCyc CPD-25637
2-nitro-1,4-benzoquinone (cpd47447): formula C6H3NO4, charge 0, mass 153.094; SMILES O=C1C=CC(=O)C([N+](=O)[O-])=C1; InChIKey VSHVAOIJUGIMJM-UHFFFAOYSA-N; synonyms 2-nitrobenzoquinone; 2-nitrocyclohexa-2,5-diene-1,4-dione; nitroquinone; MetaCyc CPD-22661
tri-trans,hexa-cis-decaprenyl diphosphate (cpd47450): formula C50H81O7P2, mass 856.133; synonyms tri-trans,hexa-cis-decaprenyl pyrophosphate; MetaCyc CPD-23401; reaction: 6 Isopentenyldiphosphate + Geranylgeranyl diphosphate <=> 6 PPi + tri-trans,hexa-cis-decaprenyl diphosphate (rxn60650)
tri-trans,penta-cis-nonaprenyl diphosphate (cpd47451): formula C45H73O7P2, mass 788.015; synonyms tri-trans,penta-cis-nonaprenyl pyrophosphate; MetaCyc CPD-23402; reaction: 5 Isopentenyldiphosphate + Geranylgeranyl diphosphate <=> 5 PPi + tri-trans,penta-cis-nonaprenyl diphosphate (rxn60497)
ceramide A(C30:0)S(C18:1) (cpd47454): formula C42H83NO4, charge 0, mass 666.122; SMILES CCCCCCCCCCCCC/C=C/C(O)[C@H](CO)NC(=O)C(O)CCCCCCCCCCCCCCCCCCCCCC; InChIKey WAYLDHLWVYQNSQ-PKPYTYOASA-N; synonyms 2-(2-hydroxytetracosanoyl)sphingosine; MetaCyc CPD-21997
(2R)-2-hydroxy-3-methylbutanoyl-D-valyl-L-lactyl-L-valine (cpd47458): formula C18H31N2O7, charge -1, mass 387.452; SMILES CC(C)[C@H](NC(=O)[C@H](C)OC(=O)[C@H](NC(=O)[C@H](O)C(C)C)C(C)C)C(=O)[O-]; InChIKey YQIBWFDANCWGIP-IGQOVBAYSA-M; synonyms D-Hiv-D-Val--L-Lac-L-Val; MetaCyc CPD-25315
L-alanyl-gamma-D-glutamyl-meso-2,6-diaminopimeloyl-D-alanyl-D-lactate (cpd47461): formula C21H34N5O11, charge -1, mass 531.519; SMILES C[C@H]([NH3+])C(=O)N[C@H](CCC(=O)N[C@@H](CCC[C@@H]([NH3+])C(=O)[O-])C(=O)N[C@H](C)C(=O)O[C@H](C)C(=O)[O-])C(=O)[O-]; InChIKey FSOBRTVZTMTGNE-BPKMXRTBSA-M; MetaCyc CPD-24852; reaction: H2O + Und-PP-[beta-D-GlcNAc-(1->4)]-MurNAc-L-Ala-gamma-D-Glu-meso-DAP-D-Ala-D-Lac <=> ditrans,octacis-undecaprenyldiphospho-N-acetyl-(N-acetylglucosaminyl)muramate + L-alanyl-gamma-D-glutamyl-meso-2,6-diaminopimeloyl-D-alanyl-D-lactate (rxn57478)
curacin E (cpd47470): formula C23H35NO2S, charge 0, mass 389.595; SMILES CCC(=O)C[C@H](CC/C=C/C=C/CC/C=C\[C@@H]1CSC([C@@H]2C[C@@H]2C)=N1)OC; InChIKey AVQWMIOFPQCRNF-KZRPKRKKSA-N; MetaCyc CPD-25506
curacin D (cpd47471): formula C22H33NOS, charge 0, mass 359.569; SMILES C=CC[C@H](CC/C=C/C=C/CC/C=C\[C@@H]1CSC([C@@H]2C[C@@H]2C)=N1)OC; InChIKey SSJXRCYFOOLEKV-LIWDSGMWSA-N; MetaCyc CPD-25504
curacin C (cpd47472): formula C23H35NOS, charge 0, mass 373.596; SMILES C=CC[C@@H](CC/C(C)=C\C=C\CC/C=C\[C@@H]1CSC([C@@H]2C[C@@H]2C)=N1)OC; InChIKey LUEYTMPPCOCKBX-GMZZFSLLSA-N; MetaCyc CPD-25505
gamma-L-glutamyl-L-valine (cpd47474): formula C10H17N2O5, charge -1, mass 245.255; SMILES CC(C)[C@H](NC(=O)CC[C@H]([NH3+])C(=O)[O-])C(=O)[O-]; InChIKey AQAKHZVPOOGUCK-XPUUQOCRSA-M; synonyms gamma-Glu-Val; gamma-L-glutamylvaline; gamma-glutamylvaline; MetaCyc CPD-23016
gamma-L-glutamyl-L-isoleucine (cpd47475): formula C11H19N2O5, charge -1, mass 259.281; SMILES CC[C@H](C)[C@H](NC(=O)CC[C@H]([NH3+])C(=O)[O-])C(=O)[O-]; InChIKey SNCKGJWJABDZHI-ZKWXMUAHSA-M; synonyms gamma-Glu-Ile; gamma-L-glutamylisoleucine; gamma-glutamylisoleucine; MetaCyc CPD-23013
gamma-L-glutamyl-L-methionine (cpd47476): formula C10H17N2O5S, charge -1, mass 277.315; SMILES CSCC[C@H](NC(=O)CC[C@H]([NH3+])C(=O)[O-])C(=O)[O-]; InChIKey RQNSKRXMANOPQY-BQBZGAKWSA-M; synonyms gamma-Glu-Met; gamma-L-glutamylmethionine; gamma-glutamylmethionine; MetaCyc CPD-23014
gamma-L-glutamyl-L-threonine (cpd47477): formula C9H15N2O6, charge -1, mass 247.227; SMILES C[C@@H](O)[C@H](NC(=O)CC[C@H]([NH3+])C(=O)[O-])C(=O)[O-]; InChIKey GWNXFCYUJXASDX-ZDLURKLDSA-M; synonyms gamma-Glu-Thr; gamma-L-glutamylthreonine; gamma-glutamylthreonine; MetaCyc CPD-23015
KODAM-25 (cpd47478): formula C15H26N5O2, charge 1, mass 308.403; SMILES CCN(CC[NH+](C)C)C(=O)CNCc1cc(C(N)=O)ccn1; InChIKey PNFMVADNCOGWME-UHFFFAOYSA-O; synonyms 2-{[({[2-(dimethylamino)ethyl](ethyl)carbamoyl}methyl)amino]methyl}pyridine-4-carboxamide; MetaCyc CPD66-107
microcin J25 (cpd47479): synonyms MccJ25; MetaCyc CPD-22318
(-)-arteannuin B (cpd47483): formula C15H20O3, charge 0, mass 248.321; SMILES C=C1C(=O)OC23[C@H]1CC[C@@H](C)[C@@H]2CC[C@@]1(C)O[C@@H]31; InChIKey QWQSMEDUZQDVLA-YPEFZSFTSA-N; MetaCyc CPD-21877; reaction: O2 + H+ + artemisinate <=> H2O + (-)-arteannuin B (rxn60229)
bottromycin A2 (cpd47485): formula C42H62N8O7S, charge 0, mass 823.061; SMILES COC(=O)CC(NC(=O)C(NC(=O)C(NC1=NCC(=O)N2CCC(C)C2C(=O)NC(C(C)C)C(=O)NC1C(C)(C)C)C(C)(C)C)C(C)c1ccccc1)c1nccs1; InChIKey KSIZLOPUXFSFNR-UHFFFAOYSA-N; MetaCyc CPD-25466
plantazolicin (cpd47486): formula C63H70N17O13S2, charge 1, mass 1335.456; SMILES CC[C@H](C)[C@H](NC(=O)c1nc(-c2nc(-c3csc(-c4nc(-c5csc([C@H](CCC[NH+]=C(N)N)[NH+](C)C)n5)oc4C)n3)oc2C)oc1C)C(=O)N[C@H](c1nc(-c2nc(-c3nc(-c4nc(C5=N[C@H](C(=O)N[C@@H](Cc6ccccc6)C(=O)[O-])[C@@H](C)O5)co4)co3)co2)co1)[C@@H](C)CC; InChIKey SKALCVOFYPVXLA-UCYFTIMGSA-O; MetaCyc CPD-25468
alpha-amanitin (cpd47488): formula C39H54N10O14S, charge 0, mass 918.974; SMILES CC[C@H](C)[C@@H]1NC(=O)CNC(=O)[C@@H]2Cc3c([nH]c4cc(O)ccc34)[S@](=O)C[C@H](NC(=O)CNC1=O)C(=O)N[C@@H](CC(N)=O)C(=O)N1C[C@H](O)C[C@H]1C(=O)N[C@@H]([C@@H](C)[C@@H](O)CO)C(=O)N2; InChIKey CIORWBWIBBPXCG-SXZCQOKQSA-N; synonyms 1,8-anhydro-S(1),C(2.5)-cyclo[L-cysteinyl-L-asparaginyl-trans-4-hydroxy-L-prolyl-(R)-4,5-dihydroxy-L-isoleucyl-6-hydroxy-L-tryptophylglycyl-L-isoleucylglycine] (R)-S(1)-oxide; alpha-Amatoxin; alpha-amanitine; MetaCyc CPD-25464
L-valyl-glycine (cpd47496): formula C7H14N2O3, charge 0, mass 174.199; SMILES CC(C)[C@H]([NH3+])C(=O)NCC(=O)[O-]; InChIKey IOUPEELXVYPCPG-LURJTMIESA-N; synonyms Val-Gly; MetaCyc CPD-23017
D-alanyl-D-methionine (cpd47497): formula C8H16N2O3S, charge 0, mass 220.286; SMILES CSCC[C@@H](NC(=O)[C@@H](C)[NH3+])C(=O)[O-]; InChIKey FSHURBQASBLAPO-PHDIDXHHSA-N; synonyms D-Ala-D-Met; MetaCyc CPD-25746; reaction: ATP + D-Alanine + D-Methionine <=> ADP + Phosphate + H+ + D-alanyl-D-methionine (rxn60148)
N6-(1-carboxyethyl)-L-lysine (cpd47498): synonyms CEL; Nepsilon-(carboxyethyl)lysine; MetaCyc CPD0-2700
ferrocene (cpd47499): formula C10H10Fe, charge 0, mass 186.036; SMILES [CH]12[CH]3[CH]4[CH]5[CH]1[Fe]23451678[CH]2[CH]1[CH]6[CH]7[CH]28; InChIKey DFRHTHSZMBROSH-UHFFFAOYSA-N; MetaCyc CPD-21742
D-3-hydroxy-4-trans-decenoyl-CoA (cpd47500): MetaCyc CPD0-2678
L-valyl-L-serine (cpd47501): formula C8H16N2O4, charge 0, mass 204.225; SMILES CC(C)[C@H]([NH3+])C(=O)N[C@@H](CO)C(=O)[O-]; InChIKey STTYIMSDIYISRG-WDSKDSINSA-N; synonyms L-Val-L-Ser; Val-Ser; valylserine; MetaCyc CPD-23022
L-valyl-L-aspartate (cpd47504): formula C9H15N2O5, charge -1, mass 231.228; SMILES CC(C)[C@H]([NH3+])C(=O)N[C@@H](CC(=O)[O-])C(=O)[O-]; InChIKey OBTCMSPFOITUIJ-FSPLSTOPSA-M; synonyms L-Val-L-Asp; Val-Asp; valylaspartate; MetaCyc CPD-23023
L-prolyl-L-methionine (cpd47505): formula C10H18N2O3S, charge 0, mass 246.324; SMILES CSCC[C@H](NC(=O)[C@@H]1CCC[NH2+]1)C(=O)[O-]; InChIKey MTWJTFBVRDGROD-YUMQZZPRSA-N; synonyms Pro-Met; MetaCyc CPD-23019
L-leucyl-L-serine (cpd47508): formula C9H18N2O4, charge 0, mass 218.252; SMILES CC(C)C[C@H]([NH3+])C(=O)N[C@@H](CO)C(=O)[O-]; InChIKey XGDCYUQSFDQISZ-BQBZGAKWSA-N; synonyms Leu-Ser; leucylserine; MetaCyc CPD-23028
L-valyl-L-alanine (cpd47509): formula C8H16N2O3, charge 0, mass 188.226; SMILES CC(C)[C@H]([NH3+])C(=O)N[C@@H](C)C(=O)[O-]; InChIKey HSRXSKHRSXRCFC-WDSKDSINSA-N; synonyms L-Val-L-Ala; Val-Ala; valylalanine; MetaCyc CPD-23024
L-prolyl-L-tyrosine (cpd47510): formula C14H18N2O4, charge 0, mass 278.307; SMILES O=C([O-])[C@H](Cc1ccc(O)cc1)NC(=O)[C@@H]1CCC[NH2+]1; InChIKey OIDKVWTWGDWMHY-RYUDHWBXSA-N; synonyms Pro-Tyr; MetaCyc CPD-23021
L-prolyl-L-proline dipeptide (cpd47512): formula C10H16N2O3, charge 0, mass 211.24; SMILES O=C([O-])[C@@H]1CCCN1C(=O)[C@@H]1CCC[NH2+]1; InChIKey RWCOTTLHDJWHRS-YUMQZZPRSA-N; synonyms Pro-Pro; prolylproline; MetaCyc CPD-23026
L-methionyl-L-proline dipeptide (cpd47513): formula C10H18N2O3S, charge 0, mass 246.324; SMILES CSCC[C@H]([NH3+])C(=O)N1CCC[C@H]1C(=O)[O-]; InChIKey DZMGFGQBRYWJOR-YUMQZZPRSA-N; synonyms Met-Pro; MetaCyc CPD0-2649
L-methionyl-L-prolyl-L-alanine tripeptide (cpd47514): formula C13H23N3O4S, charge 0, mass 317.402; SMILES CSCC[C@H]([NH3+])C(=O)N1CCC[C@H]1C(=O)N[C@@H](C)C(=O)[O-]; InChIKey VQILILSLEFDECU-GUBZILKMSA-N; synonyms Met-Pro-Ala; MetaCyc CPD0-2650
alazopeptin (cpd47515): formula C15H23N7O6, charge 2, mass 395.374; SMILES C[C@H]([NH3+])C(=O)N[C@@H](CCC(=O)C=[N+]=N)C(=O)N[C@@H](CCC(=O)C=[N+]=N)C(=O)[O-]; InChIKey CYTZMGNWXBYMFP-UWJYBYFXSA-P; MetaCyc CPD-24748; reaction: ATP + L-Alanine + 6-diazo-5-oxo-L-norleucyl-6-diazo-5-oxo-L-norleucine <=> PPi + AMP + H+ + alazopeptin (rxn60195)
L-methionyl-L-alanyl-L-alanine tripeptide (cpd47516): formula C11H21N3O4S, charge 0, mass 291.365; SMILES CSCC[C@H]([NH3+])C(=O)N[C@@H](C)C(=O)N[C@@H](C)C(=O)[O-]; InChIKey YRAWWKUTNBILNT-FXQIFTODSA-N; synonyms Met-Ala-Ala; MetaCyc CPD0-2651
phaseolotoxin (cpd47517): formula C14H32N9O8PS, charge 0, mass 517.496; SMILES C[C@H](NC(=O)[C@@H]([NH3+])CCCNP(N)(=O)NS(=O)(=O)[O-])C(=O)N[C@@H](CCC[NH+]=C(N)N)C(=O)[O-]; InChIKey JXFJDYCRCSOLAG-SKTDGYGZSA-N; synonyms N5-[amino(sulfoamino)phosphoryl]-L-ornithyl-L-alanyl-L-arginine; MetaCyc CPD-22141
L-prolyl-L-phenyl-L-alanine (cpd47518): formula C17H23N3O4, charge 0, mass 333.386; SMILES C[C@H](NC(=O)[C@H](Cc1ccccc1)NC(=O)[C@@H]1CCC[NH2+]1)C(=O)[O-]; InChIKey ZUZINZIJHJFJRN-UBHSHLNASA-N; synonyms Pro-Phe-Ala; MetaCyc CPD-23020